Gene category of the NFKB signaling pathway
Aberrant expression of long non-coding RNAs in peripheral blood mononuclear cells isolated from patients with gouty arthritis. Xiaowu Zhong, et al. Exp Ther Med. 2019 Sep;18(3):1967-1976. PMC6704489, F3

Schematic diagram of the gene category of the NF-κB signaling pathway.

Possible Homo sapiens genes, matched automatically to the figure's text: LCK, PLCG1, LAT, ATM, BLNK, SYK, LYN, BCR, BIK, TRAF6, XIAP, TRADD, TRAF2, TRIM2, IL1B, LBP, CD14, TIRAP, BTK, CNTF, MIP, NGF, TRAF3, LTA, LTB, DAO, TRIM21, CD4, LTBR
